Pathway: glycogen biosynthesis
Organism: Shewanella frigidimarina (strain NCIMB 400)

Class: Glycan biosynthesis

Member: 1,4-alpha-glucan branching enzyme GlgB, gene glgB (Sfri_2165), UniProt Q081Q4, EC 2.4.1.18
  Transfers a segment of a (1->4)-alpha-D-glucan chain to a primary hydroxy group in a similar glucan chain.
  Function: Catalyzes the formation of the alpha-1,6-glucosidic linkages in glycogen by scission of a 1,4-alpha-linked oligosaccharide from growing alpha-1,4-glucan chains and the subsequent attachment of the oligosaccharide to the alpha-1,6 position.
  Evidence for the pathway: by sequence model
Member: Glucose-1-phosphate adenylyltransferase, gene glgC (Sfri_2162), UniProt Q081Q7, EC 2.7.7.27
  alpha-D-glucose 1-phosphate + ATP + H(+) = ADP-alpha-D-glucose + diphosphate [RHEA:12120]
  Function: Involved in the biosynthesis of ADP-glucose, a building block required for the elongation reactions to produce glycogen. Catalyzes the reaction between ATP and alpha-D-glucose 1-phosphate (G1P) to produce pyrophosphate and ADP-Glc.
  Evidence for the pathway: by sequence model
